MetaCyc pathway class: Benzoate Biosynthesis

ModelSEED biochemistry holds 27 reactions in this class.

Broader classes: Aromatic Compound Biosynthesis

Pathways whose reactions all fall in this class (8):
- benzoate biosynthesis I (CoA-dependent, β-oxidative) (9 reactions)
- benzoate biosynthesis II (CoA-independent, non-β-oxidative) (4 reactions)
- benzoate biosynthesis III (CoA-dependent, non-β-oxidative) (5 reactions)
- benzoate degradation II (aerobic and anaerobic) (1 reactions)
- benzoyl-CoA biosynthesis (3 reactions)
- salicin biosynthesis (7 reactions)
- salicortin biosynthesis (13 reactions)
- trans-cinnamoyl-CoA biosynthesis (2 reactions)